References for The Cerein (Cerein) Family (TC 1.C.102)

Oscáriz, J.C., L. Cintas, H. Holo, I. Lasa, I.F. Nes, and A.G. Pisabarro. (2006). Purification and sequencing of cerein 7B, a novel bacteriocin produced by Bacillus cereus Bc7. FEMS Microbiol. Lett. 254: 108-115.